A KEGG ortholog group

Pathways
- MicroRNAs in cancer (map05206)

This ortholog is microRNA 615.
KEGG ortholog K17380
Symbol: MIR615

Genes in model organisms
- Homo sapiens (human): MIR615
- Mus musculus (house mouse): Mir615
- Rattus norvegicus (rat): Mir615
